Organism: Homo sapiens
Assembly: Heterodimer

Components:
- NFKB1 processed chain (Nuclear factor NF-kappa-B p105 subunit, UniProt P19838-PRO_0000030311), 1 copy
- NFKB2 processed chain (Nuclear factor NF-kappa-B p100 subunit, UniProt Q00653-PRO_0000030322), 1 copy

Evidence: biological system reconstruction evidence based on inference from background scientific knowledge used in manual assertion (ECO:0005547)
References: PMID 30205516, PMID 17072323

Complex: NF-kappaB transcription regulation complex, p50-p52
Complex Portal accession: CPX-5837

Transcription factor that binds at kappa-B sites in the DNA of its target genes where it acts as a transcriptional regulator. Present in almost all cell types and is the endpoint of a series of signal transduction events that are initiated by a vast array of stimuli related to many biological processes such as inflammation, immunity, differentiation, cell growth, tumorigenesis and apoptosis. p50:p52 dimers lack a trans-activating domain,, and therefore repress transcription in the absence of co-activating factors and p65

Properties: The NF-kappaB family consists of five proteins: p65 (RELA), RelB (RELB), c-Rel(REL), p50 (NFKB1), and p52 (NFKB2). Unlike the other subunits, NFKB1 and NFKB2 are synthesized as precursors (p105 and p100) which are proteolytically cleaved to p50 and p52, respectively. The NF-kappaB subunits, which form homo- and hetero-dimers via RHD domains, are kept inactive in the cytoplasm by inhibitor of kappaB proteins (IkappaB); phosphorylation and degradation of IkappaB through activation of the NF-kappaB signalling pathway leads to the translocation of NF-kappaB dimers into the nucleus.

Gene Ontology: NF-kappaB complex (GO:0071159); negative regulation of transcription by RNA polymerase II (GO:0000122); RNA polymerase II transcription regulatory region sequence-specific DNA binding (GO:0000977)